Pathway figure: OPN inhibits autophagy through CD44, integrin and the MAPK pathway in osteoarthritic chondrocytes
Paper: OPN inhibits autophagy through CD44, integrin and the MAPK pathway in osteoarthritic chondrocytes. Rui-Jun Bai, et al. Front Endocrinol (Lausanne). 2022;13:919366. PMC9411521, F7

Caption: The schematic diagram of the present research indicated that OPN combined with CD44 and integrin inhibits autophagy activity through the MAPK signaling pathway in chondrocytes.
